Organism: Homo sapiens
Source: CORUM
Cell line: Cos cells
Purification: coimmunoprecipitation
Reference: PMID 28615290

Subunits (3):
- CBX3 (chromobox 3): Chromobox protein homolog 3
- EHMT1 (euchromatic histone lysine methyltransferase 1): Histone-lysine N-methyltransferase EHMT1
- NR3C1 (nuclear receptor subfamily 3 group C member 1): Glucocorticoid receptor

Complex: CBX3-EHMT1-NR3C1 complex
GLP methylation (K205) is required for HP1-gamma-GLP-GR complex formation. GLP phosphorylation (T206) by Aurora kinase B in cells prevents HP1-gamma recognition.
Synonyms: HP1-gamma-GLP-GR complex
Functions: nucleus; positive regulation of DNA-templated transcription; cellular response to glucocorticoid stimulus
Drugs: Using luciferase reporter gene experiments and RT-PCR experiments, it was shown that dexamethasone increases the activity of the CBX3-EHMT1-NR3C1 complex (PMID: 28615290).
